ipsA regulon
Corynebacterium glutamicum ATCC 13032, Abasy Atlas

Regulator gene: cg2910

Activated targets (34):
- rpsC (cg0601), 30S ribosomal protein S3: weak evidence
- ino1 (cg3323), myo-inositol-1-phosphate synthase: strong evidence
- rplV (cg0600), 50S ribosomal protein L22: weak evidence
- rpsJ (cg0593), 30S ribosomal protein S10: weak evidence
- pta (cg3048), phosphotransacetylase: weak evidence
- cg0044, solute-binding lipoprotein, signal peptide: strong evidence
- rpsS (cg0599), 30S ribosomal protein S19: weak evidence
- sdhC (cg0445), succinate dehydrogenase Cd: weak evidence
- rplB (cg0598), 50S ribosomal protein L2: weak evidence
- rplC (cg0594), 50S ribosomal protein L3: weak evidence
- ppmA (cg3138), membrane protease subunit stomatin/prohibitin-like protein: weak evidence
- cg1918: weak evidence
- cg3139: weak evidence
- cg2061, hypothetical protein: weak evidence
- adhA (cg3107), Zn-dependent alcohol dehydrogenase: weak evidence
- cg3195: strong evidence
- cg3210: strong evidence
- cg0621, hypothetical protein: weak evidence
- cg0622: weak evidence
- cg0623, cobalt transport system, permease component: weak evidence
- cg0624, oxidoreductase: weak evidence
- cg0446, succinate dehydrogenase flavoprotein subunit: weak evidence
- cg0447, succinate dehydrogenase/fumarate reductase iron-sulfur subunit: weak evidence
- leuC (cg1487), isopropylmalate isomerase large subunit: weak evidence
- cg2896, endoglucanase: weak evidence
- metE (cg1290), 5-methyltetrahydropteroyltriglutamate-- homocysteine S-methyltransferase: weak evidence
- oppA (cg2181), ABC-type peptide transport system, component: weak evidence
- oppB (cg2182), ABC-type peptide transport system, permease component: weak evidence
- rplP (cg0602), 50S ribosomal protein L16: weak evidence
- cg0045, ABC transporter membrane protein: strong evidence
- cg0046, ABC transporter ATP-binding protein: strong evidence
- ipsA (cg2910), LacI family transcription regulator: weak evidence
- catA1 (cg2636), catechol 1,2-dioxygenase: weak evidence
- rpf1 (cg0936), RPF protein precursor: weak evidence

Repressed targets (20):
- glyR (cg0527), ArsR family transcriptional regulator: weak evidence
- cg3286: weak evidence
- htaD (cg3156), hypothetical protein: weak evidence
- cg3390, hypothetical protein: weak evidence
- cg1421: strong evidence
- ripA (cg1120), AraC family transcriptional regulator: weak evidence
- htaC (cg0471), hypothetical protein: weak evidence
- cg0533, O-succinylbenzoic acid--CoA ligase: strong evidence
- cg0534, hypothetical protein: strong evidence
- cg2311, SAM-dependent methyltransferase: weak evidence
- htaB (cg0470), hypothetical protein: weak evidence
- cg2797, hypothetical protein: weak evidence
- cg2870, Na+/H+-dicarboxylate symporter: weak evidence
- cg3391, myo-inositol 2-dehydrogenase: weak evidence
- thiC (cg1476), thiamine biosynthesis protein ThiC: weak evidence
- cg3389, dehydrogenase: weak evidence
- argC (cg1580), N-acetyl-gamma-glutamyl-phosphate reductase: weak evidence
- cg2796, MmgE/PrpD family protein: weak evidence
- cg0998: weak evidence
- cg0753, hypothetical protein: weak evidence
